Organism: Homo sapiens

Function
Ornithine transport across inner mitochondrial membrane, from the cytoplasm to the matrix.

Transport
Ornithine: Cytoplasm => Mitochondrial Matrix; 0 Citrulline: Cytoplasm <= Mitochondrial Matrix; transporter in Mitochondrial Inner Membrane

Enzyme or complex: Mitochondrial ornithine transporter (Mitochondrial ornithine transporter 1, SLC25A15, UniProt Q9Y619)